# cAMP-dependent protein kinase catalytic subunit alpha (PRKACA, UniProt P17612)

Organism: Homo sapiens
EC: 2.7.11.11

## Regulation
cAMP activates (+) cAMP-dependent protein kinase catalytic subunit alpha
cAMP-dependent protein kinase catalytic subunit alpha activates (+) Cyclic AMP-dependent transcription factor ATF-4
cAMP-dependent protein kinase catalytic subunit alpha activates (+) [Cyclic AMP-dependent transcription factor ATF-4:Phosphate]

## Function
Phosphorylates a large number of substrates in the cytoplasm and the nucleus